Fatty acid biosynthesis in Bradyrhizobium diazoefficiens (strain JCM 10833 / BCRC 13528 / IAM 13628 / NBRC 14792 / USDA 110)

Class: Lipid metabolism

Member: Acyl carrier protein, gene acpP (bsr4084), UniProt Q89MV8
  Location: Cytoplasm
  Function: Carrier of the growing fatty acid chain in fatty acid biosynthesis.
  Evidence for the pathway: by sequence model
Member: 3-hydroxydecanoyl-[acyl-carrier-protein] dehydratase, gene fabA (blr0769), UniProt Q89WC3, EC 4.2.1.59, 5.3.3.14
  a (3R)-hydroxyacyl-[ACP] = a (2E)-enoyl-[ACP] + H2O [RHEA:13097]
  (3R)-hydroxydecanoyl-[ACP] = (2E)-decenoyl-[ACP] + H2O [RHEA:41860]
  (2E)-decenoyl-[ACP] = (3Z)-decenoyl-[ACP] [RHEA:23568]
  Location: Cytoplasm
  Function: Necessary for the introduction of cis unsaturation into fatty acids. Catalyzes the dehydration of (3R)-3-hydroxydecanoyl-ACP to E-(2)-decenoyl-ACP and then its isomerization to Z-(3)-decenoyl-ACP. Can catalyze the dehydratase reaction for beta-hydroxyacyl-ACPs with saturated chain lengths up to 16:0, being most active on intermediate chain length.
  Evidence for the pathway: by sequence model
Member: Beta-ketoacyl-[acyl-carrier-protein] synthase III, gene fabH (bll5020), UniProt Q89K89, EC 2.3.1.180
  malonyl-[ACP] + acetyl-CoA + H(+) = 3-oxobutanoyl-[ACP] + CO2 + CoA [RHEA:12080]
  Location: Cytoplasm
  Evidence for the pathway: by sequence model
